iRC1080: Glycine, serine and threonine metabolism;Lysine biosynthesis
Organism: Chlamydomonas reinhardtii
3 reactions and 4 genes.

- L-Aspartate + ATP → 4-Phospho-L-aspartate + ADP in the chloroplast. Aspartate kinase (EC 2.7.2.4), encoded by CRv4_Au5_s10_g807_t1 or CRv4_Au5_s31_g11378_t1. Rhea 23779, 23777; KEGG R00480; MetaNetX MNXR96085.
- 4-Phospho-L-aspartate + H+ + NADPH → L-Aspartate 4-semialdehyde + NADP+ + Phosphate in the chloroplast. Aspartate-semialdehyde dehydrogenase (EC 1.2.1.11), encoded by CRv4_Au5_s2_g9297_t1. Rhea 24285, 24284; KEGG R02291; MetaNetX MNXR96039.
- L-Aspartate 4-semialdehyde + H+ + NADPH → L-Homoserine + NADP+ in the chloroplast. Homoserine dehydrogenase (EC 1.1.1.3), encoded by CRv4_Au5_s2_g8991_t1 or CRv4_Au5_s31_g11378_t1. Rhea 15761, 15764; KEGG R01775; MetaNetX MNXR100734.